GATA2 (Homo sapiens): relations recorded in PhosphoSitePlus

GATA2 has its phosphorylation controlled by AKT1 [PMID 15837948, 35172146]; CDK1 [PMID 25670854]; MAPK14 [PMID 22115753, 23186163, 25056917, 25159151, 27251275, 27545880].